# DNA primase large subunit
KEGG ortholog K02685
Symbol: PRI2

[Pathways]
- DNA replication (map03030)

[Functional classification]
- KEGG Orthology (KO) > Brite Hierarchies > Protein families: genetic information processing > DNA replication proteins
- DNA replication proteins > Eukaryotic type > DNA Replication Elongation Factors > DNA polymerase alpha / primase complex

[Genes in model organisms]
- Homo sapiens (human): PRIM2
- Mus musculus (house mouse): Prim2
- Drosophila melanogaster (fruit fly): Prim2
- Caenorhabditis elegans (nematode): pri-2
- Saccharomyces cerevisiae (budding yeast): PRI2
- Arabidopsis thaliana (thale cress): EMB2813
- Rattus norvegicus (rat): Prim2
- Danio rerio (zebrafish): prim2
- Schizosaccharomyces pombe (fission yeast): spp2
- Oryza sativa japonica (Japanese rice): 4342990

[Cross-references]
- COG: COG2219

[References]
- Chen X et al. Genetic analysis of the Drosophila DNAprim gene. The function of the 60-kd primase subunit of DNA polymerase opposes the fat facets signaling pathway in the developing eye. Genetics 156:1787-95 (2000)
